Organism: Homo sapiens
EC: 2.7.1.52

## Function
Takes part in the salvage pathway for reutilization of fucose from the degradation of oligosaccharides.

## Reactions catalysed
L-Fucose + Adenosine triphosphate => Fucose 1-phosphate + Adenosine diphosphate

Enzyme or complex: L-fucose kinase (FUK, UniProt Q8N0W3)